Csac_2497 regulon
Caldicellulosiruptor saccharolyticus DSM 8903, RegPrecise 3

Biological process: Multidrug resistance; Multidrug efflux
Regulator family: GntR/Others
Regulator locus tag: Csac_2497
Regulog: Csac_2497 - Thermoanaerobacterales
Regulator type: Transcription factor
Size: 3 genes in 1 operons
Method: comparative genomics reconstruction; positions are relative to the first gene's start codon

Regulated operons:
Operon Csac_2497-BH0652-BH0653
  Sites: AATTAAAACTGTATATACTGTATATATACAGTATGCAAA at -54 (score 7.6); TGTATATACTGTATATATACAGTATGCAAAAGGGGAAAG at -45 (score 6.1)
  Csac_2497: Transcriptional regulator, GntR family
  BH0652 (Csac_2498): ABC-type multidrug transport system, ATPase component
  BH0653 (Csac_2499): ABC-type multidrug transport system, permease component
